RPH3A (rabphilin 3A homolog (mouse))
Signalling relations curated in SPIKE. Organism: Homo sapiens.

Interacts with: CASK (Y2H) [PMID 11377421]